Reaction: (6E)-9-methyldec-6-enoyl-CoA (MNXM1132336) + vanillylamine (MNXM6475) = H(+) (MNXM1) + CoA (MNXM727276) + Homocapsaicin (MNXM738267)
Mass and charge balanced.
Compounds:
- (6E)-9-methyldec-6-enoyl-CoA (MNXM1132336; metacycM:CPD-23344), C32H50N7O17P3S, charge -4, SMILES CC(C)/C=C/CCCCCC(=O)SCCNC(=O)CCNC(=O)[C@H](O)C(C)(C)COP(=O)([O-])OP(=O)([O-])OC[C@H]1O[C@@H](N2C=NC3=C2N=CN=C3N)[C@H](O)[C@@H]1OP(=O)([O-])[O-]
- vanillylamine (MNXM6475; chebi:149596), C8H12NO2, charge 1, SMILES COC1=C(O)C=CC(C[NH3+])=C1
- H(+) (MNXM1; mnx:PROTON), H, charge 1, SMILES [H+]
- CoA (MNXM727276; chebi:57287), C21H32N7O16P3S, charge -4, SMILES CC(C)(COP(=O)([O-])OP(=O)([O-])OC[C@H]1O[C@@H](N2C=NC3=C2N=CN=C3N)[C@H](O)[C@@H]1OP(=O)([O-])[O-])[C@@H](O)C(=O)NCCC(=O)NCCS
- Homocapsaicin (MNXM738267; chebi:165229), C19H29NO3, charge 0, SMILES COC1=C(O)C=CC(CNC(=O)CCCCC/C=C/C(C)C)=C1

The same reaction in each source database:
- MetaCyc: (6E)-9-methyldec-6-enoyl-CoA + vanillylamine => homocapsaicin + coenzyme A + H+

Names: capsaicin synthase
EC numbers: 2.3.2.35 (capsaicin synthase)
Source identifiers: MetaCyc RXN-21140
MetaNetX MNXR192895
